Curated chemical-gene interactions, Comparative Toxicogenomics Database (part 1 of 2)
Organism: Rattus norvegicus

The compound results in increased expression of mRNA:
- Itpr1, Kcna4, Kcnd2, Nrxn3, Scg2, Slc12a5, Syt5 (PMID 16412482)
- Nrf1, Ppargc1a, Tfam (PMID 20438809)
- Gap43, Syn1 (PMID 18004999)
- Gata3, Slc26a5 (PMID 21624428)
- Kcna1, Kcnc3 (PMID 20211981)
- Calca (PMID 12574409)
- Dusp1 (PMID 11577072)
- Npy (PMID 2233698)
- Nr4a2 (PMID 8737662)

The compound results in increased expression of protein:
- Gfap, Nos2, Ptgs2, Tnf (PMID 27422357)
- Gap43, Syn1 (PMID 18004999)
- Nrf1, Ppargc1a (PMID 20438809)
- Fgf1 (PMID 15264218)

The compound results in decreased expression of mRNA:
- Cnr1, Kcnc1, Nrxn2, Rapgef4, Unc13c (PMID 16412482)
- Kmt2a, Setd7 (PMID 20211609)
- Slc26a5 (PMID 21624428)

The compound results in increased phosphorylation of protein:
- Creb1, Mapk1, Mapk3, Ptk2b, Src (PMID 18004999)
- Abl1, Bcar1 (PMID 17615370)

The compound results in increased secretion of protein:
- Calca (PMID 14991081)
- Ins1 (PMID 19479076)
- Sct (PMID 15963647)
- Serpine1 (PMID 21596853)
- Tac1 (PMID 16039053)

The compound results in decreased expression of protein:
- Cnr1 (PMID 16412482)
- Il10 (PMID 27422357)

The compound affects the localization of protein:
- Fmr1 (PMID 15028757)
- Myh4 (PMID 29293066)

The compound affects the expression of mRNA:
- Fos (PMID 20211981)
- Hmox1 (PMID 22954530)

The compound affects the localization of mRNA:
- Fmr1 (PMID 15028757)

The compound results in increased abundance of protein:
- Gnrh1 (PMID 3097876)

The compound results in decreased phosphorylation of protein:
- Mapt (PMID 9200503)

The compound affects the splicing of exon:
- Snap25 (PMID 22684629)

The compound results in increased activity of protein:
- Trpm8 (PMID 19363131)

Interactions in context:
- ABL1 protein affects the reaction [the compound results in increased phosphorylation of BCAR1 protein] (PMID 17615370)
- ABL1 protein affects the susceptibility to the compound (PMID 17615370)
- molybdate inhibits the reaction [the compound inhibits the reaction [Tetrachlorodibenzodioxin binds to AHR protein]] (PMID 3015922)
- the compound inhibits the reaction [Tetrachlorodibenzodioxin binds to AHR protein] (PMID 3015922)
- [Desoxycorticosterone Acetate co-treated with Sodium Chloride, Dietary co-treated with the compound] results in increased expression of ANXA1 mRNA (PMID 22228705)
- [Desoxycorticosterone Acetate co-treated with Sodium Chloride, Dietary co-treated with the compound] results in increased expression of APOE mRNA (PMID 22228705)
- [Desoxycorticosterone Acetate co-treated with Sodium Chloride, Dietary co-treated with the compound] results in decreased expression of AQP1 mRNA (PMID 22228705)
- [the compound results in increased abundance of Potassium] results in increased activity of [ATP12A protein binds to ATP1B1 protein] (PMID 16046397)
- CACNA1A protein affects the reaction [the compound results in increased abundance of Nitric Oxide] (PMID 12770949)
- CACNA1B protein affects the reaction [the compound results in increased abundance of Nitric Oxide] (PMID 12770949)
- Carbon Dioxide inhibits the reaction [the compound results in increased secretion of CALCA protein] (PMID 18052948)
- Enkephalin, Ala(2)-MePhe(4)-Gly(5)- inhibits the reaction [the compound results in increased secretion of CALCA protein] (PMID 27030709)
- Fentanyl inhibits the reaction [the compound results in increased secretion of CALCA protein] (PMID 27030709)
- Naloxone inhibits the reaction [Enkephalin, Ala(2)-MePhe(4)-Gly(5)- inhibits the reaction [the compound results in increased secretion of CALCA protein]] (PMID 27030709)
- Naloxone inhibits the reaction [Fentanyl inhibits the reaction [the compound results in increased secretion of CALCA protein]] (PMID 27030709)
- Nefopam inhibits the reaction [the compound results in increased secretion of CALCA protein] (PMID 19096234)
- nociceptin (1-13) amide inhibits the reaction [the compound results in increased secretion of CALCA protein] (PMID 17640294)
- Plant Extracts inhibits the reaction [the compound results in increased secretion of CALCA protein] (PMID 17997062)
- Polyphenols inhibits the reaction [the compound results in increased secretion of CALCA protein] (PMID 17997062)
- Topiramate inhibits the reaction [the compound results in increased secretion of CALCA protein] (PMID 16942474)
- CAMK2D protein affects the reaction [the compound results in increased expression of GAP43 mRNA] (PMID 18004999)
- CAMK2D protein affects the reaction [the compound results in increased expression of SYN1 mRNA] (PMID 18004999)
- CAMK2D protein affects the reaction [the compound results in increased phosphorylation of MAPK1 protein] (PMID 18004999)
- CAMK2D protein affects the reaction [the compound results in increased phosphorylation of MAPK3 protein] (PMID 18004999)
- CAMK2D protein affects the reaction [the compound results in increased phosphorylation of PTK2B protein] (PMID 18004999)
- CAMK2D protein affects the reaction [the compound results in increased phosphorylation of SRC protein] (PMID 18004999)
- [Desoxycorticosterone Acetate co-treated with Sodium Chloride, Dietary co-treated with the compound] results in decreased expression of CAT mRNA (PMID 22228705)
- [3-(2-hydroxy-4-(1,1-dimethylheptyl)phenyl)-4-(3-hydroxypropyl)cyclohexanol binds to and results in increased activity of CNR1 protein] affects the reaction [the compound results in increased transport of Calcium] (PMID 12421626)
- [(3R)-((2,3-dihydro-5-methyl-3-((4-morpholinyl)methyl)pyrrolo-(1,2,3-de)-1,4-benzoxazin-6-yl)(1-naphthalenyl))methanone binds to and results in increased activity of CNR1 protein] affects the reaction [the compound results in increased transport of Calcium] (PMID 12421626)
- Calcium affects the reaction [the compound results in decreased expression of CNR1 mRNA] (PMID 16412482)
- Calcium affects the reaction [the compound results in decreased expression of CNR1 protein] (PMID 16412482)
- CNR1 protein affects the reaction [3-(2-hydroxy-4-(1,1-dimethylheptyl)phenyl)-4-(3-hydroxypropyl)cyclohexanol inhibits the reaction [the compound results in increased transport of Calcium]] (PMID 12421626)
- CNR1 protein affects the reaction [(3R)-((2,3-dihydro-5-methyl-3-((4-morpholinyl)methyl)pyrrolo-(1,2,3-de)-1,4-benzoxazin-6-yl)(1-naphthalenyl))methanone inhibits the reaction [the compound results in increased transport of Calcium]] (PMID 12421626)
- Rimonabant inhibits the reaction [[3-(2-hydroxy-4-(1,1-dimethylheptyl)phenyl)-4-(3-hydroxypropyl)cyclohexanol binds to and results in increased activity of CNR1 protein] inhibits the reaction [the compound results in increased transport of Calcium]] (PMID 12421626)
- Rimonabant inhibits the reaction [[(3R)-((2,3-dihydro-5-methyl-3-((4-morpholinyl)methyl)pyrrolo-(1,2,3-de)-1,4-benzoxazin-6-yl)(1-naphthalenyl))methanone binds to and results in increased activity of CNR1 protein] inhibits the reaction [the compound results in increased transport of Calcium]] (PMID 12421626)
- 1-Butanol inhibits the reaction [the compound results in increased phosphorylation of CREB1 protein] (PMID 18004999)
- AG 1879 inhibits the reaction [the compound results in increased phosphorylation of CREB1 protein] (PMID 18004999)
- PLD2 protein promotes the reaction [the compound results in increased phosphorylation of CREB1 protein] (PMID 18004999)
- SRC protein affects the reaction [the compound results in increased phosphorylation of and results in increased activity of CREB1 protein] (PMID 18004999)
- Calcium affects the reaction [the compound results in increased expression of DUSP1 mRNA] (PMID 11577072)
- [19-oxo-11-deoxycorticosterone acetate co-treated with the compound co-treated with Sodium Chloride] results in increased expression of EDN1 mRNA (PMID 18823320)
- Acetaminophen inhibits the reaction [[KNG1 protein co-treated with F2 protein co-treated with EDN1 protein co-treated with the compound] results in increased expression of TAC1 mRNA] (PMID 21811393)
- Acetaminophen inhibits the reaction [[KNG1 protein co-treated with F2 protein co-treated with EDN1 protein co-treated with the compound] results in increased secretion of Dinoprostone] (PMID 21811393)
- [KNG1 protein co-treated with F2 protein co-treated with EDN1 protein co-treated with the compound] results in increased expression of TAC1 mRNA (PMID 21811393)
- [KNG1 protein co-treated with F2 protein co-treated with EDN1 protein co-treated with the compound] results in increased secretion of Dinoprostone (PMID 21811393)
- [KNG1 protein co-treated with F2 protein co-treated with EDN1 protein co-treated with the compound] results in increased secretion of TAC1 protein (PMID 21811393)
- nimesulide inhibits the reaction [[KNG1 protein co-treated with F2 protein co-treated with EDN1 protein co-treated with the compound] results in increased expression of TAC1 mRNA] (PMID 21811393)
- nimesulide inhibits the reaction [[KNG1 protein co-treated with F2 protein co-treated with EDN1 protein co-treated with the compound] results in increased secretion of Dinoprostone] (PMID 21811393)
- nimesulide inhibits the reaction [[KNG1 protein co-treated with F2 protein co-treated with EDN1 protein co-treated with the compound] results in increased secretion of TAC1 protein] (PMID 21811393)
- [19-oxo-11-deoxycorticosterone acetate co-treated with the compound co-treated with Sodium Chloride] results in decreased expression of EDNRB mRNA (PMID 18823320)
- Atrasentan inhibits the reaction [[19-oxo-11-deoxycorticosterone acetate co-treated with the compound co-treated with Sodium Chloride] results in decreased expression of EDNRB mRNA] (PMID 18823320)
- 6-methyl-2-(phenylethynyl)pyridine inhibits the reaction [the compound affects the localization of FMR1 protein] (PMID 15028757)
- methyl-(4-carboxyphenyl)glycine inhibits the reaction [the compound affects the localization of FMR1 protein] (PMID 15028757)
- naphthol AS-E phosphate inhibits the reaction [the compound affects the expression of FOS mRNA] (PMID 20211981)
- [Nifedipine co-treated with omega-Conotoxin GVIA co-treated with omega-Agatoxin IVA] inhibits the reaction [the compound affects the expression of FOS mRNA] (PMID 20211981)
- [Desoxycorticosterone Acetate co-treated with Sodium Chloride, Dietary co-treated with the compound] results in decreased expression of FXYD2 mRNA (PMID 22228705)
- 1-Butanol inhibits the reaction [the compound results in increased expression of GAP43 mRNA] (PMID 18004999)
- KN 62 inhibits the reaction [the compound results in increased expression of GAP43 mRNA] (PMID 18004999)
- PLD2 protein affects the reaction [the compound results in increased expression of GAP43 mRNA] (PMID 18004999)
- U 0126 inhibits the reaction [the compound results in increased expression of GAP43 mRNA] (PMID 18004999)
- U 0126 inhibits the reaction [the compound results in increased expression of GAP43 protein] (PMID 18004999)
- [Desoxycorticosterone Acetate co-treated with Sodium Chloride, Dietary co-treated with the compound] results in decreased expression of GCG mRNA (PMID 22228705)
- [Desoxycorticosterone Acetate co-treated with Sodium Chloride, Dietary co-treated with the compound] results in decreased expression of GCLC mRNA (PMID 22228705)
- [Desoxycorticosterone Acetate co-treated with Sodium Chloride, Dietary co-treated with the compound] results in decreased expression of GLP1R mRNA (PMID 22228705)
- GNAS protein affects the susceptibility to [the compound co-treated with Isoproterenol] (PMID 10696522)
- Methoxychlor promotes the reaction [the compound results in increased abundance of GNRH1 protein] (PMID 3097876)
- [Desoxycorticosterone Acetate co-treated with Sodium Chloride, Dietary co-treated with the compound] results in decreased expression of GSTA5 mRNA (PMID 22228705)
- [Desoxycorticosterone Acetate co-treated with Sodium Chloride, Dietary co-treated with the compound] results in decreased expression of GSTT1 mRNA (PMID 22228705)
- [Desoxycorticosterone Acetate co-treated with Sodium Chloride, Dietary co-treated with the compound] results in decreased expression of GSTT2 mRNA (PMID 22228705)
- [Desoxycorticosterone Acetate co-treated with Sodium Chloride, Dietary co-treated with the compound] results in decreased expression of IGF1 mRNA (PMID 22228705)
- IGF1 protein results in increased susceptibility to the compound (PMID 11159833)
- IGFBP4 protein affects the susceptibility to the compound (PMID 11159833)
- Halothane affects the reaction [IL1B protein affects the susceptibility to the compound] (PMID 11506125)
- IL1B protein affects the susceptibility to the compound (PMID 11506125)
- Dexamethasone inhibits the reaction [the compound results in increased secretion of INS1 protein] (PMID 31778773)
- [Glucose co-treated with the compound] results in increased secretion of INS1 protein (PMID 39192017)
- SLC30A8 protein affects the reaction [the compound results in increased secretion of INS1 protein] (PMID 19479076)
- [Desoxycorticosterone Acetate co-treated with Sodium Chloride, Dietary co-treated with the compound] results in decreased expression of ITM2B mRNA (PMID 22228705)
- naphthol AS-E phosphate promotes the reaction [the compound results in increased expression of KCNA1 mRNA] (PMID 20211981)
- [Nifedipine co-treated with omega-Conotoxin GVIA co-treated with omega-Agatoxin IVA] promotes the reaction [the compound results in increased expression of KCNA1 mRNA] (PMID 20211981)
- naphthol AS-E phosphate inhibits the reaction [the compound results in increased expression of KCNC3 mRNA] (PMID 20211981)
- [Nifedipine co-treated with omega-Conotoxin GVIA co-treated with omega-Agatoxin IVA] inhibits the reaction [the compound results in increased expression of KCNC3 mRNA] (PMID 20211981)
- [Desoxycorticosterone Acetate co-treated with Sodium Chloride, Dietary co-treated with the compound] results in decreased expression of KCNJ1 mRNA (PMID 22228705)
- 1-(6-((3-methoxyestra-1,3,5(10)-trien-17-yl)amino)hexyl)-1H-pyrrole-2,5-dione inhibits the reaction [KNG1 protein inhibits the reaction [the compound results in increased secretion of TAC1 protein]] (PMID 16696851)
- 2-aminoethyl diphenylborinate promotes the reaction [KNG1 protein inhibits the reaction [the compound results in increased secretion of TAC1 protein]] (PMID 16696851)
- icatibant inhibits the reaction [KNG1 protein inhibits the reaction [the compound results in increased secretion of TAC1 protein]] (PMID 16696851)
- KNG1 protein inhibits the reaction [the compound results in increased secretion of TAC1 protein] (PMID 16696851)
- [Desoxycorticosterone Acetate co-treated with Sodium Chloride, Dietary co-treated with the compound] results in decreased expression of LPL mRNA (PMID 22228705)
- [19-oxo-11-deoxycorticosterone acetate co-treated with the compound co-treated with Sodium Chloride] results in increased phosphorylation of MAPK1 protein (PMID 18823320)
- 1-Butanol inhibits the reaction [the compound results in increased phosphorylation of MAPK1 protein] (PMID 18004999)
- AG 1879 inhibits the reaction [the compound results in increased phosphorylation of MAPK1 protein] (PMID 18004999)
- Atrasentan inhibits the reaction [[19-oxo-11-deoxycorticosterone acetate co-treated with the compound co-treated with Sodium Chloride] results in increased phosphorylation of MAPK1 protein] (PMID 18823320)
- PLD2 protein promotes the reaction [the compound results in increased phosphorylation of MAPK1 protein] (PMID 18004999)
- SRC protein affects the reaction [the compound results in increased phosphorylation of and results in increased activity of MAPK1 protein] (PMID 18004999)
- [19-oxo-11-deoxycorticosterone acetate co-treated with the compound co-treated with Sodium Chloride] results in increased phosphorylation of MAPK3 protein (PMID 18823320)
- 1-Butanol inhibits the reaction [the compound results in increased phosphorylation of MAPK3 protein] (PMID 18004999)
- AG 1879 inhibits the reaction [the compound results in increased phosphorylation of MAPK3 protein] (PMID 18004999)
- Atrasentan inhibits the reaction [[19-oxo-11-deoxycorticosterone acetate co-treated with the compound co-treated with Sodium Chloride] results in increased phosphorylation of MAPK3 protein] (PMID 18823320)
- PLD2 protein promotes the reaction [the compound results in increased phosphorylation of MAPK3 protein] (PMID 18004999)
- SRC protein affects the reaction [the compound results in increased phosphorylation of and results in increased activity of MAPK3 protein] (PMID 18004999)
- Okadaic Acid inhibits the reaction [the compound results in decreased phosphorylation of MAPT protein] (PMID 9200503)
- [Desoxycorticosterone Acetate co-treated with Sodium Chloride, Dietary co-treated with the compound] results in decreased expression of MDH1 mRNA (PMID 22228705)
- [Aldosterone co-treated with Sodium Chloride co-treated with the compound] results in increased expression of MT1A protein (PMID 17616752)
- Spironolactone inhibits the reaction [[Aldosterone co-treated with Sodium Chloride co-treated with the compound] results in increased expression of MT1A protein] (PMID 17616752)
- Ivermectin inhibits the reaction [the compound affects the localization of MYH4 protein] (PMID 29293066)
- leptomycin B promotes the reaction [the compound affects the localization of MYH4 protein] (PMID 29293066)
- [Desoxycorticosterone Acetate co-treated with Sodium Chloride, Dietary co-treated with the compound] results in decreased expression of NHERF2 mRNA (PMID 22228705)
- [19-oxo-11-deoxycorticosterone acetate co-treated with the compound co-treated with Sodium Chloride] results in decreased expression of NOS3 protein (PMID 18823320)
- Atrasentan inhibits the reaction [[19-oxo-11-deoxycorticosterone acetate co-treated with the compound co-treated with Sodium Chloride] results in decreased expression of NOS3 protein] (PMID 18823320)
- [Desoxycorticosterone Acetate co-treated with Sodium Chloride, Dietary co-treated with the compound] results in decreased expression of NPTN mRNA (PMID 22228705)
- the compound inhibits the reaction [Glucocorticoids binds to NR3C1 protein] (PMID 3015922)
- PLD2 protein affects the reaction [the compound results in increased expression of SYN1 mRNA] (PMID 18004999)
- PLD2 protein promotes the reaction [the compound results in increased phosphorylation of PTK2B protein] (PMID 18004999)
- [19-oxo-11-deoxycorticosterone acetate co-treated with the compound co-treated with Sodium Chloride] results in increased phosphorylation of PPP1R12A protein (PMID 18823320)
- Atrasentan inhibits the reaction [[19-oxo-11-deoxycorticosterone acetate co-treated with the compound co-treated with Sodium Chloride] results in increased phosphorylation of PPP1R12A protein] (PMID 18823320)
- 1-Butanol inhibits the reaction [the compound results in increased phosphorylation of PTK2B protein] (PMID 18004999)
- Cadmium inhibits the reaction [the compound results in increased secretion of SCT protein] (PMID 15963647, 16888165)
- Nicardipine inhibits the reaction [the compound results in increased secretion of SCT protein] (PMID 16888165)
- omega-Agatoxin IVA inhibits the reaction [the compound results in increased secretion of SCT protein] (PMID 16888165)
- omega-Conotoxin GVIA inhibits the reaction [the compound results in increased secretion of SCT protein] (PMID 16888165)
- Tetrodotoxin inhibits the reaction [the compound results in increased secretion of SCT protein] (PMID 15963647, 16888165)
- [Aldosterone co-treated with Sodium Chloride co-treated with the compound] results in decreased activity of SOD1 protein (PMID 17616752)
- [Aldosterone co-treated with Sodium Chloride co-treated with the compound] results in increased activity of SOD1 protein (PMID 17616752)
- Spironolactone inhibits the reaction [[Aldosterone co-treated with Sodium Chloride co-treated with the compound] results in decreased activity of SOD1 protein] (PMID 17616752)
- Spironolactone inhibits the reaction [[Aldosterone co-treated with Sodium Chloride co-treated with the compound] results in increased activity of SOD1 protein] (PMID 17616752)
- 1-Butanol inhibits the reaction [the compound results in increased expression of SYN1 mRNA] (PMID 18004999)
- KN 62 inhibits the reaction [the compound results in increased expression of SYN1 mRNA] (PMID 18004999)
- U 0126 inhibits the reaction [the compound results in increased expression of SYN1 mRNA] (PMID 18004999)
- U 0126 inhibits the reaction [the compound results in increased expression of SYN1 protein] (PMID 18004999)
- 2-aminoethyl diphenylborinate inhibits the reaction [the compound results in increased secretion of TAC1 protein] (PMID 16696851)
- Iloprost promotes the reaction [the compound results in increased secretion of TAC1 protein] (PMID 16039053)
- [Desoxycorticosterone Acetate co-treated with Sodium Chloride, Dietary co-treated with the compound] results in increased expression of TP53 mRNA (PMID 22228705)
- [Desoxycorticosterone Acetate co-treated with Sodium Chloride, Dietary co-treated with the compound] results in increased expression of TPM1 mRNA (PMID 22228705)
- capsazepine inhibits the reaction [the compound results in increased activity of TRPM8 protein] (PMID 19363131)
- icilin inhibits the reaction [the compound results in increased activity of TRPM8 protein] (PMID 19363131)
- Menthol inhibits the reaction [the compound results in increased activity of TRPM8 protein] (PMID 19363131)
- N-(4-tert-butylphenyl)-4-(3-chloropyridin-2-yl)tetrahydropyrazine-1(2H)-carboxamide inhibits the reaction [the compound results in increased activity of TRPM8 protein] (PMID 19363131)
- Phenanthrolines inhibits the reaction [the compound results in increased activity of TRPM8 protein] (PMID 19363131)

Compound: Potassium Chloride (MeSH D011189)
